Enzyme: berbamunine synthase
EC 1.14.19.66
Class: Oxidoreductases > Acting on paired donors, with incorporation or reduction of molecular oxygen > With oxidation of a pair of donors resulting in the reduction of O2 to two molecules of water
Systematic name: (S)-N-methylcoclaurine,[reduced NADPH---hemoprotein reductase]:oxygen oxidoreductase (C-O phenol-coupling)
Also called: (S)-N-methylcoclaurine oxidase (C-O phenol-coupling)

Reaction:
* (S)-N-methylcoclaurine + (R)-N-methylcoclaurine + [reduced NADPH---hemoprotein reductase] + O2 = berbamunine + [oxidized NADPH---hemoprotein reductase] + 2 H2O

Reactions in KEGG:
* (S)-Coclaurine + (R)-N-Methylcoclaurine + [Reduced NADPH---hemoprotein reductase] + Oxygen <=> 2'-Norberbamunine + [Oxidized NADPH---hemoprotein reductase] + 2 H2O (R05210)
* 2 (R)-N-Methylcoclaurine + [Reduced NADPH---hemoprotein reductase] + Oxygen <=> Guattegaumerine + [Oxidized NADPH---hemoprotein reductase] + 2 H2O (R05215)
* (S)-N-Methylcoclaurine + (R)-N-Methylcoclaurine + [Reduced NADPH---hemoprotein reductase] + Oxygen <=> Berbamunine + [Oxidized NADPH---hemoprotein reductase] + 2 H2O (R04694)

Substrates:
* (S)-N-methylcoclaurine; (R)-N-methylcoclaurine; [reduced NADPH---hemoprotein reductase]; O2

Products:
* berbamunine; [oxidized NADPH---hemoprotein reductase]; H2O

Pathways:
* Isoquinoline alkaloid biosynthesis (map00950)
* Biosynthesis of secondary metabolites (map01110)

Comment:
* A cytochrome P-450 (heme-thiolate) protein found in plants. Forms the bisbenzylisoquinoline alkaloid berbamunine by phenol oxidation of N-methylcoclaurine without the incorporation of oxygen into the product. Reaction of two molecules of (R)-N-methylcoclaurine gives the dimer guattagaumerine.

Orthologs:
* berbamunine synthase (CYP80A1, K13387)

History:
* EC 1.14.19.66 created 1999 as EC 1.1.3.34, transferred 2002 to EC 1.14.21.3, transferred 2018 to EC 1.14.19.66

References:
* Stadler R and Zenk MH. The purification and characterization of a unique cytochrome P-450 enzyme from Berberis stolonifera plant cell cultures. J Biol Chem 268:823-31 (1993) PMID:8380416
